Curated chemical-gene interactions, Comparative Toxicogenomics Database (part 4 of 15)
Organism: Homo sapiens

- [the compound results in increased abundance of [Particulate Matter co-treated with Polycyclic Aromatic Hydrocarbons]] which results in increased expression of CPT2 mRNA (PMID 29432896)
- [[the compound co-treated with 1-Butanol] results in increased abundance of [Particulate Matter co-treated with Polycyclic Aromatic Hydrocarbons]] which results in increased expression of CPVL mRNA (PMID 29432896)
- [the compound results in increased abundance of [Particulate Matter co-treated with Polycyclic Aromatic Hydrocarbons]] which results in increased expression of CPVL mRNA (PMID 29432896)
- [the compound results in increased abundance of [Particulate Matter co-treated with Polycyclic Aromatic Hydrocarbons]] which results in increased expression of CREB1 mRNA (PMID 29432896)
- [[the compound co-treated with isobutyl alcohol] results in increased abundance of [Particulate Matter co-treated with Polycyclic Aromatic Hydrocarbons]] which results in decreased expression of CREB3L2 mRNA (PMID 29432896)
- [[the compound co-treated with 1-Butanol] results in increased abundance of [Particulate Matter co-treated with Polycyclic Aromatic Hydrocarbons]] which results in increased expression of CREG1 mRNA (PMID 29432896)
- [[the compound co-treated with Ethanol] results in increased abundance of [Particulate Matter co-treated with Polycyclic Aromatic Hydrocarbons]] which results in increased expression of CREG1 mRNA (PMID 29432896)
- [[the compound co-treated with isobutyl alcohol] results in increased abundance of [Particulate Matter co-treated with Polycyclic Aromatic Hydrocarbons]] which results in decreased expression of CRIPT mRNA (PMID 29432896)
- [[the compound co-treated with 1-Butanol] results in increased abundance of [Particulate Matter co-treated with Polycyclic Aromatic Hydrocarbons]] which results in increased expression of CRISPLD2 mRNA (PMID 29432896)
- [[the compound co-treated with isobutyl alcohol] results in increased abundance of [Particulate Matter co-treated with Polycyclic Aromatic Hydrocarbons]] which results in increased expression of CRISPLD2 mRNA (PMID 29432896)
- [[the compound co-treated with 1-Butanol] results in increased abundance of [Particulate Matter co-treated with Polycyclic Aromatic Hydrocarbons]] which results in increased expression of CS mRNA (PMID 29432896)
- [[the compound co-treated with 1-Butanol] results in increased abundance of [Particulate Matter co-treated with Polycyclic Aromatic Hydrocarbons]] which results in decreased expression of CSF2RA mRNA (PMID 29432896)
- [[the compound co-treated with 1-Butanol] results in increased abundance of [Particulate Matter co-treated with Polycyclic Aromatic Hydrocarbons]] which results in increased expression of CSK mRNA (PMID 29432896)
- [[the compound co-treated with Ethanol] results in increased abundance of [Particulate Matter co-treated with Polycyclic Aromatic Hydrocarbons]] which results in increased expression of CSK mRNA (PMID 29432896)
- [[the compound co-treated with isobutyl alcohol] results in increased abundance of [Particulate Matter co-treated with Polycyclic Aromatic Hydrocarbons]] which results in increased expression of CSK mRNA (PMID 29432896)
- [the compound results in increased abundance of [Particulate Matter co-treated with Polycyclic Aromatic Hydrocarbons]] which results in increased expression of CSK mRNA (PMID 29432896)
- [[the compound co-treated with 1-Butanol] results in increased abundance of [Particulate Matter co-treated with Polycyclic Aromatic Hydrocarbons]] which results in increased expression of CSNK1E mRNA (PMID 29432896)
- [[the compound co-treated with isobutyl alcohol] results in increased abundance of [Particulate Matter co-treated with Polycyclic Aromatic Hydrocarbons]] which results in increased expression of CSNK1E mRNA (PMID 29432896)
- [[the compound co-treated with 1-Butanol] results in increased abundance of [Particulate Matter co-treated with Polycyclic Aromatic Hydrocarbons]] which results in increased expression of CSRP1 mRNA (PMID 29432896)
- [the compound results in increased abundance of [Particulate Matter co-treated with Polycyclic Aromatic Hydrocarbons]] which results in increased expression of CSRP1 mRNA (PMID 29432896)
- [[the compound co-treated with 1-Butanol] results in increased abundance of [Particulate Matter co-treated with Polycyclic Aromatic Hydrocarbons]] which results in increased expression of CST3 mRNA (PMID 29432896)
- [[the compound co-treated with Ethanol] results in increased abundance of [Particulate Matter co-treated with Polycyclic Aromatic Hydrocarbons]] which results in increased expression of CST3 mRNA (PMID 29432896)
- [the compound results in increased abundance of [Particulate Matter co-treated with Polycyclic Aromatic Hydrocarbons]] which results in increased expression of CST3 mRNA (PMID 29432896)
- [[the compound co-treated with 1-Butanol] results in increased abundance of [Particulate Matter co-treated with Polycyclic Aromatic Hydrocarbons]] which results in increased expression of CST6 mRNA (PMID 29432896)
- [[the compound co-treated with Ethanol] results in increased abundance of [Particulate Matter co-treated with Polycyclic Aromatic Hydrocarbons]] which results in decreased expression of CSTF3 mRNA (PMID 29432896)
- [the compound results in increased abundance of [Particulate Matter co-treated with Polycyclic Aromatic Hydrocarbons]] which results in increased expression of CTH mRNA (PMID 29432896)
- [[the compound co-treated with 1-Butanol] results in increased abundance of [Particulate Matter co-treated with Polycyclic Aromatic Hydrocarbons]] which results in increased expression of CTSH mRNA (PMID 29432896)
- [[the compound co-treated with Ethanol] results in increased abundance of [Particulate Matter co-treated with Polycyclic Aromatic Hydrocarbons]] which results in increased expression of CTSH mRNA (PMID 29432896)
- [the compound results in increased abundance of [Particulate Matter co-treated with Polycyclic Aromatic Hydrocarbons]] which results in increased expression of CTSH mRNA (PMID 29432896)
- [[the compound co-treated with 1-Butanol] results in increased abundance of [Particulate Matter co-treated with Polycyclic Aromatic Hydrocarbons]] which results in increased expression of CTSL mRNA (PMID 29432896)
- [[the compound co-treated with Ethanol] results in increased abundance of [Particulate Matter co-treated with Polycyclic Aromatic Hydrocarbons]] which results in increased expression of CTSL mRNA (PMID 29432896)
- [[the compound co-treated with isobutyl alcohol] results in increased abundance of [Particulate Matter co-treated with Polycyclic Aromatic Hydrocarbons]] which results in increased expression of CUL1 mRNA (PMID 29432896)
- [[the compound co-treated with isobutyl alcohol] results in increased abundance of [Particulate Matter co-treated with Polycyclic Aromatic Hydrocarbons]] which results in decreased expression of CUTA mRNA (PMID 29432896)
- [[the compound co-treated with 1-Butanol] results in increased abundance of [Particulate Matter co-treated with Polycyclic Aromatic Hydrocarbons]] which results in decreased expression of CWC15 mRNA (PMID 29432896)
- [[the compound co-treated with isobutyl alcohol] results in increased abundance of [Particulate Matter co-treated with Polycyclic Aromatic Hydrocarbons]] which results in decreased expression of CWC15 mRNA (PMID 29432896)
- [the compound results in increased abundance of [Particulate Matter co-treated with Polycyclic Aromatic Hydrocarbons]] which results in decreased expression of CWC15 mRNA (PMID 29432896)
- [[the compound co-treated with 1-Butanol] results in increased abundance of [Particulate Matter co-treated with Polycyclic Aromatic Hydrocarbons]] which results in increased expression of CXCL16 mRNA (PMID 29432896)
- [[the compound co-treated with 1-Butanol] results in increased abundance of [Particulate Matter co-treated with Polycyclic Aromatic Hydrocarbons]] which results in increased expression of CXCL8 mRNA (PMID 29432896)
- [[the compound co-treated with isobutyl alcohol] results in increased abundance of [Particulate Matter co-treated with Polycyclic Aromatic Hydrocarbons]] which results in increased expression of CXXC5 mRNA (PMID 29432896)
- [[the compound co-treated with 1-Butanol] results in increased abundance of [Particulate Matter co-treated with Polycyclic Aromatic Hydrocarbons]] which results in increased expression of CYB5R3 mRNA (PMID 29432896)
- [the compound results in increased abundance of [Particulate Matter co-treated with Polycyclic Aromatic Hydrocarbons]] which results in increased expression of CYB5R3 mRNA (PMID 29432896)
- [[the compound co-treated with 1-Butanol] results in increased abundance of [Particulate Matter co-treated with Polycyclic Aromatic Hydrocarbons]] which results in increased expression of CYBA mRNA (PMID 29432896)
- [[the compound co-treated with Ethanol] results in increased abundance of [Particulate Matter co-treated with Polycyclic Aromatic Hydrocarbons]] which results in increased expression of CYBA mRNA (PMID 29432896)
- [[the compound co-treated with isobutyl alcohol] results in increased abundance of [Particulate Matter co-treated with Polycyclic Aromatic Hydrocarbons]] which results in increased expression of CYBA mRNA (PMID 29432896)
- [the compound results in increased abundance of [Particulate Matter co-treated with Polycyclic Aromatic Hydrocarbons]] which results in increased expression of CYBA mRNA (PMID 29432896)
- [[the compound co-treated with 1-Butanol] results in increased abundance of [Particulate Matter co-treated with Polycyclic Aromatic Hydrocarbons]] which results in decreased expression of CYBRD1 mRNA (PMID 29432896)
- [[the compound co-treated with Ethanol] results in increased abundance of [Particulate Matter co-treated with Polycyclic Aromatic Hydrocarbons]] which results in decreased expression of CYBRD1 mRNA (PMID 29432896)
- [the compound results in increased abundance of [Particulate Matter co-treated with Polycyclic Aromatic Hydrocarbons]] which results in decreased expression of CYBRD1 mRNA (PMID 29432896)
- [[the compound co-treated with 1-Butanol] results in increased abundance of [Particulate Matter co-treated with Polycyclic Aromatic Hydrocarbons]] which results in increased expression of CYGB mRNA (PMID 29432896)
- [[the compound co-treated with Ethanol] results in increased abundance of [Particulate Matter co-treated with Polycyclic Aromatic Hydrocarbons]] which results in increased expression of CYGB mRNA (PMID 29432896)
- [[the compound co-treated with isobutyl alcohol] results in increased abundance of [Particulate Matter co-treated with Polycyclic Aromatic Hydrocarbons]] which results in increased expression of CYGB mRNA (PMID 29432896)
- [the compound results in increased abundance of [Particulate Matter co-treated with Polycyclic Aromatic Hydrocarbons]] which results in increased expression of CYGB mRNA (PMID 29432896)
- [[the compound co-treated with 1-Butanol] results in increased abundance of [Particulate Matter co-treated with Polycyclic Aromatic Hydrocarbons]] which results in increased expression of CYP1A1 mRNA (PMID 29432896)
- [[the compound co-treated with Ethanol] results in increased abundance of [Particulate Matter co-treated with Polycyclic Aromatic Hydrocarbons]] which results in increased expression of CYP1A1 mRNA (PMID 29432896)
- [[the compound co-treated with isobutyl alcohol] results in increased abundance of [Particulate Matter co-treated with Polycyclic Aromatic Hydrocarbons]] which results in increased expression of CYP1A1 mRNA (PMID 29432896)
- [the compound results in increased abundance of [Particulate Matter co-treated with Polycyclic Aromatic Hydrocarbons]] which results in increased expression of CYP1A1 mRNA (PMID 29432896)
- [[the compound co-treated with 1-Butanol] results in increased abundance of [Particulate Matter co-treated with Polycyclic Aromatic Hydrocarbons]] which results in increased expression of CYP1B1 mRNA (PMID 29432896)
- [[the compound co-treated with Ethanol] results in increased abundance of [Particulate Matter co-treated with Polycyclic Aromatic Hydrocarbons]] which results in increased expression of CYP1B1 mRNA (PMID 29432896)
- [the compound results in increased abundance of [Particulate Matter co-treated with Polycyclic Aromatic Hydrocarbons]] which results in increased expression of CYP1B1 mRNA (PMID 29432896)
- [[the compound co-treated with 1-Butanol] results in increased abundance of [Particulate Matter co-treated with Polycyclic Aromatic Hydrocarbons]] which results in decreased expression of CYP4X1 mRNA (PMID 29432896)
- [[the compound co-treated with Ethanol] results in increased abundance of [Particulate Matter co-treated with Polycyclic Aromatic Hydrocarbons]] which results in decreased expression of CYP4X1 mRNA (PMID 29432896)
- [[the compound co-treated with isobutyl alcohol] results in increased abundance of [Particulate Matter co-treated with Polycyclic Aromatic Hydrocarbons]] which results in decreased expression of CYP4X1 mRNA (PMID 29432896)
- [the compound results in increased abundance of [Particulate Matter co-treated with Polycyclic Aromatic Hydrocarbons]] which results in decreased expression of CYP4X1 mRNA (PMID 29432896)
- [[the compound co-treated with 1-Butanol] results in increased abundance of [Particulate Matter co-treated with Polycyclic Aromatic Hydrocarbons]] which results in increased expression of CYSRT1 mRNA (PMID 29432896)
- [[the compound co-treated with Ethanol] results in increased abundance of [Particulate Matter co-treated with Polycyclic Aromatic Hydrocarbons]] which results in increased expression of CYSRT1 mRNA (PMID 29432896)
- [[the compound co-treated with isobutyl alcohol] results in increased abundance of [Particulate Matter co-treated with Polycyclic Aromatic Hydrocarbons]] which results in increased expression of CYSRT1 mRNA (PMID 29432896)
- [the compound results in increased abundance of [Particulate Matter co-treated with Polycyclic Aromatic Hydrocarbons]] which results in increased expression of CYSRT1 mRNA (PMID 29432896)
- [the compound results in increased abundance of [Particulate Matter co-treated with Polycyclic Aromatic Hydrocarbons]] which results in decreased expression of D2HGDH mRNA (PMID 29432896)
- [[the compound co-treated with Ethanol] results in increased abundance of [Particulate Matter co-treated with Polycyclic Aromatic Hydrocarbons]] which results in increased expression of DAG1 mRNA (PMID 29432896)
- [[the compound co-treated with 1-Butanol] results in increased abundance of [Particulate Matter co-treated with Polycyclic Aromatic Hydrocarbons]] which results in increased expression of DAPK3 mRNA (PMID 29432896)
- [[the compound co-treated with Ethanol] results in increased abundance of [Particulate Matter co-treated with Polycyclic Aromatic Hydrocarbons]] which results in increased expression of DAPK3 mRNA (PMID 29432896)
- [[the compound co-treated with isobutyl alcohol] results in increased abundance of [Particulate Matter co-treated with Polycyclic Aromatic Hydrocarbons]] which results in increased expression of DAPK3 mRNA (PMID 29432896)
- [[the compound co-treated with 1-Butanol] results in increased abundance of [Particulate Matter co-treated with Polycyclic Aromatic Hydrocarbons]] which results in decreased expression of DBI mRNA (PMID 29432896)
- [[the compound co-treated with isobutyl alcohol] results in increased abundance of [Particulate Matter co-treated with Polycyclic Aromatic Hydrocarbons]] which results in decreased expression of DBI mRNA (PMID 29432896)
- [the compound results in increased abundance of [Particulate Matter co-treated with Polycyclic Aromatic Hydrocarbons]] which results in decreased expression of DBI mRNA (PMID 29432896)
- [[the compound co-treated with isobutyl alcohol] results in increased abundance of [Particulate Matter co-treated with Polycyclic Aromatic Hydrocarbons]] which results in decreased expression of DBT mRNA (PMID 29432896)
- [[the compound co-treated with isobutyl alcohol] results in increased abundance of [Particulate Matter co-treated with Polycyclic Aromatic Hydrocarbons]] which results in increased expression of DCAF15 mRNA (PMID 29432896)
- [[the compound co-treated with 1-Butanol] results in increased abundance of [Particulate Matter co-treated with Polycyclic Aromatic Hydrocarbons]] which results in decreased expression of DCBLD2 mRNA (PMID 29432896)
- [[the compound co-treated with Ethanol] results in increased abundance of [Particulate Matter co-treated with Polycyclic Aromatic Hydrocarbons]] which results in decreased expression of DCBLD2 mRNA (PMID 29432896)
- [[the compound co-treated with isobutyl alcohol] results in increased abundance of [Particulate Matter co-treated with Polycyclic Aromatic Hydrocarbons]] which results in decreased expression of DCBLD2 mRNA (PMID 29432896)
- [the compound results in increased abundance of [Particulate Matter co-treated with Polycyclic Aromatic Hydrocarbons]] which results in decreased expression of DCBLD2 mRNA (PMID 29432896)
- [[the compound co-treated with isobutyl alcohol] results in increased abundance of [Particulate Matter co-treated with Polycyclic Aromatic Hydrocarbons]] which results in decreased expression of DCP2 mRNA (PMID 29432896)
- [[the compound co-treated with isobutyl alcohol] results in increased abundance of [Particulate Matter co-treated with Polycyclic Aromatic Hydrocarbons]] which results in decreased expression of DCTN5 mRNA (PMID 29432896)
- [[the compound co-treated with 1-Butanol] results in increased abundance of [Particulate Matter co-treated with Polycyclic Aromatic Hydrocarbons]] which results in increased expression of DDAH1 mRNA (PMID 29432896)
- [[the compound co-treated with Ethanol] results in increased abundance of [Particulate Matter co-treated with Polycyclic Aromatic Hydrocarbons]] which results in increased expression of DDIT3 mRNA (PMID 29432896)
- [the compound results in increased abundance of [Particulate Matter co-treated with Polycyclic Aromatic Hydrocarbons]] which results in increased expression of DDIT3 mRNA (PMID 29432896)
- [[the compound co-treated with Ethanol] results in increased abundance of [Particulate Matter co-treated with Polycyclic Aromatic Hydrocarbons]] which results in decreased expression of DDIT4 mRNA (PMID 29432896)
- [[the compound co-treated with isobutyl alcohol] results in increased abundance of [Particulate Matter co-treated with Polycyclic Aromatic Hydrocarbons]] which results in decreased expression of DDIT4 mRNA (PMID 29432896)
- [the compound results in increased abundance of [Particulate Matter co-treated with Polycyclic Aromatic Hydrocarbons]] which results in decreased expression of DDIT4 mRNA (PMID 29432896)
- [[the compound co-treated with 1-Butanol] results in increased abundance of [Particulate Matter co-treated with Polycyclic Aromatic Hydrocarbons]] which results in increased expression of DDR1 mRNA (PMID 29432896)
- [[the compound co-treated with isobutyl alcohol] results in increased abundance of [Particulate Matter co-treated with Polycyclic Aromatic Hydrocarbons]] which results in increased expression of DDR1 mRNA (PMID 29432896)
- [the compound results in increased abundance of [Particulate Matter co-treated with Polycyclic Aromatic Hydrocarbons]] which results in increased expression of DDR1 mRNA (PMID 29432896)
- [[the compound co-treated with Ethanol] results in increased abundance of [Particulate Matter co-treated with Polycyclic Aromatic Hydrocarbons]] which results in increased expression of DDX41 mRNA (PMID 29432896)
- [[the compound co-treated with isobutyl alcohol] results in increased abundance of [Particulate Matter co-treated with Polycyclic Aromatic Hydrocarbons]] which results in decreased expression of DECR2 mRNA (PMID 29432896)
- [[the compound co-treated with isobutyl alcohol] results in increased abundance of [Particulate Matter co-treated with Polycyclic Aromatic Hydrocarbons]] which results in decreased expression of DENND1A mRNA (PMID 29432896)
- [[the compound co-treated with Ethanol] results in increased abundance of [Particulate Matter co-treated with Polycyclic Aromatic Hydrocarbons]] which results in decreased expression of DEPDC1B mRNA (PMID 29432896)
- [[the compound co-treated with 1-Butanol] results in increased abundance of [Particulate Matter co-treated with Polycyclic Aromatic Hydrocarbons]] which results in decreased expression of DGCR6 mRNA (PMID 29432896)
- [[the compound co-treated with 1-Butanol] results in increased abundance of [Particulate Matter co-treated with Polycyclic Aromatic Hydrocarbons]] which affects the expression of DKK1 mRNA (PMID 29432896)
- [[the compound co-treated with Ethanol] results in increased abundance of [Particulate Matter co-treated with Polycyclic Aromatic Hydrocarbons]] which results in decreased expression of DKK1 mRNA (PMID 29432896)
- [[the compound co-treated with isobutyl alcohol] results in increased abundance of [Particulate Matter co-treated with Polycyclic Aromatic Hydrocarbons]] which results in increased expression of DKK1 mRNA (PMID 29432896)
- [the compound results in increased abundance of [Particulate Matter co-treated with Polycyclic Aromatic Hydrocarbons]] which results in decreased expression of DKK1 mRNA (PMID 29432896)
- [[the compound co-treated with 1-Butanol] results in increased abundance of [Particulate Matter co-treated with Polycyclic Aromatic Hydrocarbons]] which results in decreased expression of DLEU1 mRNA (PMID 29432896)
- [[the compound co-treated with Ethanol] results in increased abundance of [Particulate Matter co-treated with Polycyclic Aromatic Hydrocarbons]] which results in decreased expression of DLEU1 mRNA (PMID 29432896)
- [[the compound co-treated with isobutyl alcohol] results in increased abundance of [Particulate Matter co-treated with Polycyclic Aromatic Hydrocarbons]] which results in decreased expression of DLEU1 mRNA (PMID 29432896)
- [the compound results in increased abundance of [Particulate Matter co-treated with Polycyclic Aromatic Hydrocarbons]] which results in decreased expression of DLEU1 mRNA (PMID 29432896)
- [[the compound co-treated with Ethanol] results in increased abundance of [Particulate Matter co-treated with Polycyclic Aromatic Hydrocarbons]] which results in decreased expression of DLGAP5 mRNA (PMID 29432896)
- [the compound results in increased abundance of [Particulate Matter co-treated with Polycyclic Aromatic Hydrocarbons]] which results in increased expression of DLK2 mRNA (PMID 29432896)
- [[the compound co-treated with 1-Butanol] results in increased abundance of [Particulate Matter co-treated with Polycyclic Aromatic Hydrocarbons]] which results in increased expression of DLL1 mRNA (PMID 29432896)
- [[the compound co-treated with Ethanol] results in increased abundance of [Particulate Matter co-treated with Polycyclic Aromatic Hydrocarbons]] which results in increased expression of DLL1 mRNA (PMID 29432896)
- [the compound results in increased abundance of [Particulate Matter co-treated with Polycyclic Aromatic Hydrocarbons]] which results in increased expression of DLL1 mRNA (PMID 29432896)
- [[the compound co-treated with isobutyl alcohol] results in increased abundance of [Particulate Matter co-treated with Polycyclic Aromatic Hydrocarbons]] which results in decreased expression of DNAAF10 mRNA (PMID 29432896)
- [[the compound co-treated with isobutyl alcohol] results in increased abundance of [Particulate Matter co-treated with Polycyclic Aromatic Hydrocarbons]] which results in decreased expression of DNAJA1 mRNA (PMID 29432896)
- [the compound results in increased abundance of [Particulate Matter co-treated with Polycyclic Aromatic Hydrocarbons]] which results in decreased expression of DNAJA1 mRNA (PMID 29432896)
- [[the compound co-treated with isobutyl alcohol] results in increased abundance of [Particulate Matter co-treated with Polycyclic Aromatic Hydrocarbons]] which results in decreased expression of DNAJB6 mRNA (PMID 29432896)
- [[the compound co-treated with isobutyl alcohol] results in increased abundance of [Particulate Matter co-treated with Polycyclic Aromatic Hydrocarbons]] which results in decreased expression of DNASE1L1 mRNA (PMID 29432896)
- [the compound results in increased abundance of [Particulate Matter co-treated with Polycyclic Aromatic Hydrocarbons]] which results in increased expression of DNPH1 mRNA (PMID 29432896)
- [[the compound co-treated with Ethanol] results in increased abundance of [Particulate Matter co-treated with Polycyclic Aromatic Hydrocarbons]] which results in decreased expression of DPAGT1 mRNA (PMID 29432896)
- [[the compound co-treated with Ethanol] results in increased abundance of [Particulate Matter co-treated with Polycyclic Aromatic Hydrocarbons]] which results in decreased expression of DPYSL2 mRNA (PMID 29432896)
- [the compound results in increased abundance of [Particulate Matter co-treated with Polycyclic Aromatic Hydrocarbons]] which results in decreased expression of DPYSL2 mRNA (PMID 29432896)
- [[the compound co-treated with 1-Butanol] results in increased abundance of [Particulate Matter co-treated with Polycyclic Aromatic Hydrocarbons]] which results in increased expression of DRAP1 mRNA (PMID 29432896)
- [[the compound co-treated with 1-Butanol] results in increased abundance of [Particulate Matter co-treated with Polycyclic Aromatic Hydrocarbons]] which results in increased expression of DSC3 mRNA (PMID 29432896)
- [the compound results in increased abundance of [Particulate Matter co-treated with Polycyclic Aromatic Hydrocarbons]] which results in increased expression of DSC3 mRNA (PMID 29432896)
- [[the compound co-treated with 1-Butanol] results in increased abundance of [Particulate Matter co-treated with Polycyclic Aromatic Hydrocarbons]] which results in increased expression of DSG2 mRNA (PMID 29432896)
- [[the compound co-treated with 1-Butanol] results in increased abundance of [Particulate Matter co-treated with Polycyclic Aromatic Hydrocarbons]] which results in increased expression of DSG3 mRNA (PMID 29432896)
- [the compound results in increased abundance of [Particulate Matter co-treated with Polycyclic Aromatic Hydrocarbons]] which results in increased expression of DSG3 mRNA (PMID 29432896)
- [[the compound co-treated with Ethanol] results in increased abundance of [Particulate Matter co-treated with Polycyclic Aromatic Hydrocarbons]] which results in increased expression of DSP mRNA (PMID 29432896)
- [the compound results in increased abundance of [Particulate Matter co-treated with Polycyclic Aromatic Hydrocarbons]] which results in increased expression of DSP mRNA (PMID 29432896)
- [[the compound co-treated with 1-Butanol] results in increased abundance of [Particulate Matter co-treated with Polycyclic Aromatic Hydrocarbons]] which results in decreased expression of DTWD2 mRNA (PMID 29432896)
- [[the compound co-treated with 1-Butanol] results in increased abundance of [Particulate Matter co-treated with Polycyclic Aromatic Hydrocarbons]] which results in increased expression of DUS1L mRNA (PMID 29432896)
- [the compound results in increased abundance of [Particulate Matter co-treated with Polycyclic Aromatic Hydrocarbons]] which results in increased expression of DUSP19 mRNA (PMID 29432896)
- [[the compound co-treated with 1-Butanol] results in increased abundance of [Particulate Matter co-treated with Polycyclic Aromatic Hydrocarbons]] which results in increased expression of DUSP5 mRNA (PMID 29432896)
- [[the compound co-treated with 1-Butanol] results in increased abundance of [Particulate Matter co-treated with Polycyclic Aromatic Hydrocarbons]] which results in decreased expression of DUT mRNA (PMID 29432896)
- [[the compound co-treated with Ethanol] results in increased abundance of [Particulate Matter co-treated with Polycyclic Aromatic Hydrocarbons]] which results in increased expression of DYNC2I2 mRNA (PMID 29432896)
- [[the compound co-treated with 1-Butanol] results in increased abundance of [Particulate Matter co-treated with Polycyclic Aromatic Hydrocarbons]] which results in decreased expression of E2F2 mRNA (PMID 29432896)
- [[the compound co-treated with Ethanol] results in increased abundance of [Particulate Matter co-treated with Polycyclic Aromatic Hydrocarbons]] which results in decreased expression of E2F2 mRNA (PMID 29432896)
- [the compound results in increased abundance of [Particulate Matter co-treated with Polycyclic Aromatic Hydrocarbons]] which results in decreased expression of E2F2 mRNA (PMID 29432896)

Compound: Gasoline (MeSH D005742)
